Pathway: IMP biosynthesis via de novo pathway
Organism: Psychrobacter arcticus (strain DSM 17307 / VKM B-2377 / 273-4)

Class: Purine metabolism

Sub-pathway: 5-amino-1-(5-phospho-D-ribosyl)imidazole from N(2)-formyl-N(1)-(5-phospho-D-ribosyl)glycinamide
Step 2 of 2: Phosphoribosylformylglycinamidine cyclo-ligase, gene purM (Psyc_1624), UniProt Q4FR86, EC 6.3.3.1
  2-formamido-N(1)-(5-O-phospho-beta-D-ribosyl)acetamidine + ATP = 5-amino-1-(5-phospho-beta-D-ribosyl)imidazole + ADP + phosphate + H(+) [RHEA:23032]
  Location: Cytoplasm
  Evidence for the pathway: by sequence model

Sub-pathway: 5-amino-1-(5-phospho-D-ribosyl)imidazole-4-carboxamide from 5-amino-1-(5-phospho-D-ribosyl)imidazole-4-carboxylate
Step 1 of 2: Phosphoribosylaminoimidazole-succinocarboxamide synthase, gene purC (Psyc_0150), UniProt Q4FVD4, EC 6.3.2.6
  5-amino-1-(5-phospho-D-ribosyl)imidazole-4-carboxylate + L-aspartate + ATP = (2S)-2-[5-amino-1-(5-phospho-beta-D-ribosyl)imidazole-4-carboxamido]succinate + ADP + phosphate + 2 H(+) [RHEA:22628]
  Evidence for the pathway: by sequence model

Sub-pathway: 5-formamido-1-(5-phospho-D-ribosyl)imidazole-4-carboxamide from 5-amino-1-(5-phospho-D-ribosyl)imidazole-4-carboxamide (10-formyl THF route)
Step 1 of 1: Bifunctional purine biosynthesis protein PurH, gene purH (Psyc_1472), UniProt Q4FRN8, EC 2.1.2.3, 3.5.4.10
  (6R)-10-formyltetrahydrofolate + 5-amino-1-(5-phospho-beta-D-ribosyl)imidazole-4-carboxamide = 5-formamido-1-(5-phospho-D-ribosyl)imidazole-4-carboxamide + (6S)-5,6,7,8-tetrahydrofolate [RHEA:22192]
  IMP + H2O = 5-formamido-1-(5-phospho-D-ribosyl)imidazole-4-carboxamide [RHEA:18445]
  Evidence for the pathway: by sequence model

Sub-pathway: IMP from 5-formamido-1-(5-phospho-D-ribosyl)imidazole-4-carboxamide
Step 1 of 1: Bifunctional purine biosynthesis protein PurH, gene purH (Psyc_1472), UniProt Q4FRN8, EC 2.1.2.3, 3.5.4.10
  (6R)-10-formyltetrahydrofolate + 5-amino-1-(5-phospho-beta-D-ribosyl)imidazole-4-carboxamide = 5-formamido-1-(5-phospho-D-ribosyl)imidazole-4-carboxamide + (6S)-5,6,7,8-tetrahydrofolate [RHEA:22192]
  IMP + H2O = 5-formamido-1-(5-phospho-D-ribosyl)imidazole-4-carboxamide [RHEA:18445]
  Evidence for the pathway: by sequence model
